# OMG
Organism: Homo sapiens
Protein name: Oligodendrocyte-myelin glycoprotein

Receptors in cell-cell communication lists:
LINGO1 (Leucine-rich repeat and immunoglobulin-like domain-containing nogo receptor-interacting protein 1): listed by Baccin 2019 (via LIANA), CellTalkDB, Cellinker (via LIANA), ConnectomeDB2025, EMBRACE (via LIANA), HPMR (via LIANA), LIANA consensus, LRdb, NicheNet v1, NicheNet v2, OmniPath ligrecextra, Ramilowski 2015, connectomeDB2020, iTALK; plasma membrane ligand; inferred from the human pair; literature supported; stimulation; PMID 14966521, 15694321
RTN4R (Reticulon-4 receptor): listed by CellTalkDB, ConnectomeDB2025, EMBRACE (via LIANA), LIANA consensus, LRdb, NicheNet v1, NicheNet v2, OmniPath ligrecextra, Ramilowski 2015, connectomeDB2020, iTALK; plasma membrane ligand; inferred from the human pair; literature supported; predicted; PMID 12068310, 12839991
TNFRSF1B (Tumor necrosis factor receptor superfamily member 1B): listed by Cellinker (via LIANA), EMBRACE (via LIANA), HPMR (via LIANA), LIANA consensus, LRdb, NicheNet v1, NicheNet v2, OmniPath ligrecextra, Ramilowski 2015, connectomeDB2020, iTALK; plasma membrane ligand; literature supported; stimulation; PMID 14966521
RTN4RL1 (Reticulon-4 receptor-like 1): listed by CellTalkDB, Cellinker (via LIANA), ConnectomeDB2025, EMBRACE (via LIANA), LIANA consensus, LRdb, OmniPath ligrecextra, Ramilowski 2015, connectomeDB2020, iTALK; plasma membrane ligand; inferred from the human pair; literature supported; PMID 12068310
NGFR (Tumor necrosis factor receptor superfamily member 16): listed by CellTalkDB, EMBRACE (via LIANA), LIANA consensus, LRdb, NicheNet v1, NicheNet v2, OmniPath ligrecextra, Ramilowski 2015, iTALK; putative; predicted; PMID 32196115
PTPRD (Receptor-type tyrosine-protein phosphatase delta): listed by ConnectomeDB2025, ICELLNET v2; Cell adhesion; PMID 36178190
PTPRF (Receptor-type tyrosine-protein phosphatase F): listed by ConnectomeDB2025, ICELLNET v2; Cell adhesion; PMID 36178190
PTPRS (Receptor-type tyrosine-protein phosphatase S): listed by ConnectomeDB2025, ICELLNET v2; Cell adhesion; PMID 36178190
PTPRU (Receptor-type tyrosine-protein phosphatase U): listed by ConnectomeDB2025, ICELLNET v2; PMID 36178190